hypothetical protein (PA3679)

Organism: Pseudomonas aeruginosa PAO1
Location: Cytoplasmic
General function: oxidation-reduction process
Specific function: heme binding, iron ion binding, oxidoreductase activity, acting on paired donors, with incorporation or reduction of molecular oxygen